Organism: Homo sapiens

Receptors in cell-cell communication lists:
- TRPC6 (Short transient receptor potential channel 6): listed by MetaLinksDB; metabolite activation

Ligand: DG(18:0/18:2(9Z,12Z)/0:0)